Disintegrins
organism not stated, Comparative Toxicogenomics Database, MeSH D019483

Effects on cell and tissue processes:
- Disintegrins inhibits the reaction [Arachidonic Acid results in increased platelet aggregation], in Blood Platelets (PMID 29278277)
